MNXR105577: Amino Acid-Polyamine-Organocation (APC)

Reaction: L-valine [side 1] + L-tyrosine [side 2] = L-valine [side 2] + L-tyrosine [side 1]
Mass and charge balanced. Transport between compartments.
Compounds:
- L-valine (MNXM199; chebi:57762), C5H11NO2, charge 0, SMILES CC(C)[C@H]([NH3+])C(=O)[O-]
- L-tyrosine (MNXM76; chebi:58315), C9H11NO3, charge 0, SMILES [NH3+][C@@H](CC1=CC=C(O)C=C1)C(=O)[O-]
EC numbers: 2.A.3.8.1

The same reaction in each source database:
- BiGG r1631 (Amino Acid-Polyamine-Organocation (APC)): L-Tyrosine [cytosol] + L-Valine [extracellular] = L-Valine [cytosol] + L-Tyrosine [extracellular]
- VMH r1631: L-tyrosine [extracellular] + L-valine [cytosol] => L-tyrosine [cytosol] + L-valine [extracellular]
